Text mining of the figure suggests these Homo sapiens genes: DVL1, WNT7A, WNT5A

Caption: Wnt7a signals bi-directionally at vertebrate synapses. At hippocampal synapses, coordinated bidirectional Wnt7a signaling regulates synapse assembly, development and maintenance. In the axon, Wnt7a binds with Fz5 to activate a divergent-canonical pathway through Dvl1 and Gsk3β that promotes the recruitment of synaptic components, including SV and active zone proteins. In postsynaptic dendrites, Wnt7a promotes spine morphogenesis, PSD-95 recruitment and synaptic strength by signaling via Dvl1 and CaMKII. The postsynaptic Wnt receptor has yet to be determined. Wnt5a signals postsynaptically to promote PSD95 clustering via JNK activation and GABAA receptor clustering via CaMKII. The postsynaptic Wnt5a receptor has yet to be identified.
Paper: Wnts in action: from synapse formation to synaptic maintenance. Ellen M. Dickins, et al. Front Cell Neurosci. 2013;7:162. PMC3819050, F2
Pathway figure: Wnt7a signals bi-directionally at vertebrate synapses
